Pathway: N(7)-methylguanine-tRNA biosynthesis
Organism: Clostridium beijerinckii (strain ATCC 51743 / NCIMB 8052) (Clostridium acetobutylicum)

Class: tRNA modification

Member: tRNA (guanine-N(7)-)-methyltransferase, gene trmB (Cbei_0833), UniProt A6LRN7, EC 2.1.1.33
  guanosine(46) in tRNA + S-adenosyl-L-methionine = N(7)-methylguanosine(46) in tRNA + S-adenosyl-L-homocysteine [RHEA:42708]
  Function: Catalyzes the formation of N(7)-methylguanine at position 46 (m7G46) in tRNA.
  Evidence for the pathway: by sequence model
